Organism: Mus musculus
Source: miRTarBase
Content: experimentally tested microRNA to target interactions; genes are those of the organism named

Weak evidence from HITS-CLIP聽, PMID 24038734 (1):
Thbs1

microRNA: hsa-miR-380-3p
